Possible Homo sapiens genes, matched automatically to the figure's text: EPO, PTLS, RET

Caption: Illustration of the human bone marrow cell restricted pathways of the differentiation of hematopoietic stem cells into mature blood cells. In the lower right box, the erythroid cell restricted lineage differentiation is shown. HSCs give rise to common myeloid progenitors (CMP) and common megakaryocyte erythroid progenitors (MEP). The latter are differentiated into erythropoietin-responsive BFU-E and CFU-E clones, shown by the arrows where human EPO acts upon them. Interactions of EPO with its homodimeric EPO-R lead to cell signaling activation pathways that increase the biosynthesis of hemoglobin. The levels of hemoglobins increase as erythropoiesis continues in the proerythroblasts, in the orthochomatic normoblasts (ON) and finally in the reticulocytes and mature red blood cells (RBCs) following the extrusion of the nucleus. Erythropoiesis is homeostatically regulated by low-oxygen conditions (hypoxia) and the final end production via a feedback action loop. The original figure was published by Tsiftsoglou et al. [] and has been lightly modified accordingly to indicate where EPO acts upon in the proerythroid cells. The initial commitment to the erythroid cell lineage restricted pathway of differentiation begins at the level of BM HSCs and leads to the formation of MEPs that yield BFU-Es and CFU-Es. The most recently published work by Eisele et al. [] provided direct evidence indicating that EPO indeed acts upon the BM HSCs to promote commitment towards the erythroid maturation.
Paper: Erythropoietin (EPO) as a Key Regulator of Erythropoiesis, Bone Remodeling and Endothelial Transdifferentiation of Multipotent Mesenchymal Stem Cells (MSCs): Implications in Regenerative Medicine. Asterios S. Tsiftsoglou. Cells. 2021 Aug;10(8):2140. PMC8391952, F1
Pathway figure: Erythropoietin (EPO) as a Key Regulator of Erythropoiesis, Bone Remodeling and Endothelial Transdifferentiation of Multipotent Mesenchymal Stem Cells (MSCs): Implications in Regenerative Medicine
